get1 (ZFIN:ZDB-GENE-030131-7696)
GO-CAM causal activity model. Organism: Danio rerio.

Annotated activities:
- get1 acts causally upstream of or within retina development in camera-type eye [PMID 15716491]
- get1 acts causally upstream of or within tail-anchored membrane protein insertion into ER membrane [PMID 27458190]
- get1 acts causally upstream of or within heart development [PMID 19652097]
- get1 acts causally upstream of or within response to auditory stimulus [PMID 27458190]
Other statements:
- get1 (located in endoplasmic reticulum) [PMID 27458190]